RHEA:47128: cholate--CoA ligase

Enzyme classification: EC 6.2.1.7, cholate--CoA ligase
Equation: deoxycholate + ATP + CoA = deoxycholoyl-CoA + AMP + diphosphate
Left side:
- deoxycholate: CHEBI:23614; formula C24H39O4, charge -1; SMILES C[C@H](CCC(=O)[O-])[C@H]1CC[C@H]2[C@@H]3CC[C@@H]4C[C@H](O)CC[C@]4(C)[C@H]3C[C@H](O)[C@]12C
- ATP [ATP(4−)]: CHEBI:30616; formula C10H12N5O13P3, charge -4; SMILES Nc1ncnc2c1ncn2[C@@H]1O[C@H](COP(=O)([O-])OP(=O)([O-])OP(=O)([O-])[O-])[C@@H](O)[C@H]1O
- CoA [coenzyme A(4−)]: CHEBI:57287; formula C21H32N7O16P3S, charge -4; SMILES CC(C)(COP(=O)([O-])OP(=O)([O-])OC[C@H]1O[C@@H](n2cnc3c(N)ncnc32)[C@H](O)[C@@H]1OP(=O)([O-])[O-])[C@@H](O)C(=O)NCCC(=O)NCCS
Right side:
- deoxycholoyl-CoA [deoxycholoyl-CoA(4−)]: CHEBI:58810; formula C45H70N7O19P3S, charge -4; SMILES C[C@H](CCC(=O)SCCNC(=O)CCNC(=O)[C@H](O)C(C)(C)COP(=O)([O-])OP(=O)([O-])OC[C@H]1O[C@@H](n2cnc3c(N)ncnc32)[C@H](O)[C@@H]1OP(=O)([O-])[O-])[C@H]1CC[C@H]2[C@@H]3CC[C@@H]4C[C@H](O)CC[C@]4(C)[C@H]3C[C@H](O)[C@]12C
- AMP [adenosine 5'-monophosphate(2−)]: CHEBI:456215; formula C10H12N5O7P, charge -2; SMILES Nc1ncnc2c1ncn2[C@@H]1O[C@H](COP(=O)([O-])[O-])[C@@H](O)[C@H]1O
- diphosphate [diphosphate(3−)]: CHEBI:33019; formula HO7P2, charge -3; SMILES O=P([O-])([O-])OP(=O)([O-])O
Reaction SMILES (left to right): [H][C@]12CC[C@]3([H])[C@]([H])(C[C@H](O)[C@@]4(C)[C@@]3([H])CC[C@]4([H])[C@H](C)CCC(=O)[O-])[C@@]1(C)CC[C@@H](O)C2.NC1=NC=NC2=C1N=CN2[C@@H]1O[C@H](COP(=O)([O-])OP(=O)([O-])OP(=O)([O-])[O-])[C@@H](O)[C@H]1O.CC(C)(COP(=O)([O-])OP(=O)([O-])OC[C@H]1O[C@@H](N2C=NC3=C2N=CN=C3N)[C@H](O)[C@@H]1OP(=O)([O-])[O-])[C@@H](O)C(=O)NCCC(=O)NCCS>>[H][C@]12CC[C@]3([H])[C@]([H])(C[C@H](O)[C@@]4(C)[C@@]3([H])CC[C@]4([H])[C@]([H])(C)CCC(=O)SCCNC(=O)CCNC(=O)[C@H](O)C(C)(C)COP(=O)([O-])OP(=O)([O-])OC[C@H]3O[C@@H](N4C=NC5=C4N=CN=C5N)[C@H](O)[C@@H]3OP(=O)([O-])[O-])[C@@]1(C)CC[C@@H](O)C2.NC1=NC=NC2=C1N=CN2[C@@H]1O[C@H](COP(=O)([O-])[O-])[C@@H](O)[C@H]1O.O=P([O-])([O-])OP(=O)([O-])O
Status: approved, chemically balanced.
Gene Ontology function: GO:0047747 cholate-CoA ligase activity
Specific form of: a carboxylate + ATP + CoA = an acyl-CoA + AMP + diphosphate (RHEA:24336)

Enzymes curated in Swiss-Prot (5 proteins, 5 organisms):
- Clostridium scindens (strain JCM 10418 / VPI 12708): baiB, Bile acid--coenzyme A ligase (P19409; physiological direction left-to-right; experimental; PMID:1551828)
- Homo sapiens (Human): SLC27A5, Long-chain fatty acid transport protein 5 (Q9Y2P5; physiological direction left-to-right; experimental; PMID:11980911)
- Rhodococcus jostii (strain RHA1): casG, Steroid-24-oyl-CoA synthetase (Q0S4D9; physiological direction left-to-right; experimental; PMID:23024343)
- Mus musculus (Mouse): Slc27a5, Long-chain fatty acid transport protein 5 (Q4LDG0; physiological direction left-to-right; by similarity)
- Rattus norvegicus (Rat): Slc27a5, Long-chain fatty acid transport protein 5 (Q9ES38; physiological direction left-to-right; by similarity)

Literature: PMID:11980911, PMID:1551828
